Gys1: innate immunity interactions
Curated in InnateDB. Organism: Mus musculus.

- Complex of 3 interactors (physical association; Gys1 dna). chromatin immunoprecipitation assay, hepatoma cell line, PMID 14521963